# NtrC regulon

Organism: Photobacterium profundum SS9
Source: RegPrecise 3
Regulator type: Transcription factor
Regulation mode: activator (repressor)
Size: 5 genes in 3 operons
Method: comparative genomics reconstruction; positions are relative to the first gene's start codon

Regulated operons:
- glnA. Site: CGCACCATAATAGGGCG at -199 (score 5.1). Genes: glnA (PBPRA3492): Glutamine synthetase type I (EC 6.3.1.2).
- ntrB-ntrC. Site: TGCACCAATATGGTGCG at -66 (score 5.9). Genes: ntrB (PBPRA3494): Nitrogen regulation protein NR(II) (EC 2.7.3.-); ntrC (PBPRA3495): Nitrogen regulation protein NR(I), Fis family.
- glnK-amtB. Site: TGCATCATATTGGTGCG at -140 (score 5.5). Genes: glnK (PBPRA3186): Nitrogen regulatory protein P-II; amtB (PBPRA3185): Ammonium transporter.

Biological process: Nitrogen assimilation
Effector: Phosphorylated NtrB, signal histidine kinase
Regulator family: Fis
Regulator locus tag: PBPRA3495
Regulog: NtrC - Vibrionales
